PTPRD: pathway-derived functional interactions
Reactome functional interaction network. Organism: Homo sapiens.

PTPRD is functionally linked, without direction, to [same complex, shared input] IL1RAP, IL1RAPL2, LRFN4, LRRC4B, PPFIA1, PPFIA2, PPFIA3, PPFIA4, PPFIBP1, PPFIBP2, SLITRK1, SLITRK2, SLITRK3, SLITRK4, SLITRK5, SLITRK6.